OR8B12 (olfactory receptor, family 8, subfamily B, member 12)
Signalling relations curated in SPIKE. Organism: Homo sapiens.

- Member of: Olfactory receptors-F8 (family)